Pathway figure: Sphingolipid biosynthetic pathways in S
Paper: Lipid-Centric Approaches in Combating Infectious Diseases: Antibacterials, Antifungals and Antivirals with Lipid-Associated Mechanisms of Action. Olga S. Ostroumova, et al. Antibiotics (Basel). 2023 Dec;12(12). PMC10741038, F6
Candidate Homo sapiens genes, from OCR of the figure and alias matching: ADHFE1, AGXT, KDSR, NF2, SLC27A4, ISYNA1

Caption: Schematic representation of the sphingolipid biosynthetic pathways in S. cerevisiae. The enzymes are highlighted with orange ellipses. Some examples of enzyme inhibitors are shown in black boxes. Abbreviations: SPT—serine palmitoyltransferase; KDSR—3-ketodihydrosphingosine reductase; CerS—ceramide synthase; SCH—sphingosine C4-hydroxylase; IPCS—inositol-phosphoceramide synthase; MIPCS—mannosylinositol phosphorylceramide synthase; IPS—inositolphosphotransferase; IPC—inositol-phosphoceramide; MIPC—mannose-inositol-phosphoceramide; M(IP)2C—mannose-(inositol-P)2-ceramide
